Relations between molecules in a Homo sapiens pathway from INOH.
Pathway Commons derived these pairs by rule from the database's reactions. Any PMIDs belong to those reactions, and may not test the pair. Where INOH names a whole class, such as kinases, every member is listed, tested or not.

dCTP is consumed under control of NME1, NME2 [PMID 7050910]; NME3, NME5, NME6, NME7; NME4 [PMID 9099850].
dCDP is consumed under control of NME1, NME2, NME3, NME4, NME5, NME6, NME7.
dCTP is used to produce ATP, dCDP.
dCDP is used to produce dCTP.
Each of NME1, NME2 controls production of dCTP [PMID 7050910]; dCDP.
Each of NME3, NME5, NME6, NME7 controls production of dCDP, dCTP.
NME4 controls production of dCTP [PMID 9099850]; dCDP.
dCTP reacts with ADP [PMID 7050910, 9099850].

Genes (7): NME1, NME2, NME3, NME4, NME5, NME6, NME7
Small molecules (4): ADP; ATP; dCDP; dCTP

Pathway: ATP + dCDP = ADP + dCTP ( Pyrimidine Nucleotides and Nucleosides metabolism )